Automatic matches of the figure's words to Homo sapiens gene names (unchecked): IL12RB1, IL12RB2, TYK2, JAK2

Caption: Binding of IL-12 to the IL-12Rβ1 and β2 chains induces phosphorylation of the kinases Tyk2 and Jak2, which associate with the cytoplasmic tails of the β1 and β2 chains, respectively. Subsequently the signal transducing protein STAT4 binds to the cytoplasmic tail of the β2 receptor and in turn becomes phosphorylated. It then dissociates from the receptor, dimerizes and translocates to the nucleus, where it acts as a transcriptional activator by binding to specific DNA response elements (RE) in the promoter regions of IL-12 inducible genes [,].
Paper: Clinical consequences of defects in the IL-12-dependent interferon-gamma (IFN-γ) pathway. D A Lammas, et al. Clin Exp Immunol. 2000 Sep;121(3):417-425. PMC1905729, Fig. 1
Pathway figure: Binding of IL-12 to the IL-12RB1 and B2 chains induces phosphorylation of the kinases Tyk2 and Jak2, which associate with the cytoplasmic tails of the B1 and B2 chains, respectively
